Organism: Homo sapiens

Ligands in cell-cell communication lists:
- PDGFB (Platelet-derived growth factor subunit B): listed by CellPhoneDB (via LIANA), CellPhoneDB v5, LIANA consensus, OmniPath ligrecextra; Signaling by Platelet-derived growth factor; ligand-receptor
- PDGFD (Platelet-derived growth factor D): listed by CellPhoneDB (via LIANA), CellPhoneDB v5, LIANA consensus, OmniPath ligrecextra; Signaling by Platelet-derived growth factor; ligand-receptor

Receptor: PDGFRA+PDGFRB